RIM9 (SGD:S000004667)
GO-CAM causal activity model. Organism: Saccharomyces cerevisiae S288C.

Annotated activities:
- RIM9 acts in ascospore formation [mutant phenotype: PMID 8417990]
- RIM9 has no recorded molecular function [no data found: GO_REF:0000015]
Other statements:
- RIM9 (located in plasma membrane) [direct assay: PMID 23019326]